MNXR114031: 2-methyl-4-amino-5-hydroxymethylpyrimidine-diphosphate:2-(2-carboxy-4-methylthiazol-5-yl)ethyl phosphate 2-methyl-4-aminopyrimidine-5-methenyltransferase

Reaction: 4-amino-2-methyl-5-(diphosphooxymethyl)pyrimidine (MNXM1101289) + 2 H(+) (MNXM1) + 2-(2-carboxy-4-methylthiazol-5-yl)ethyl phosphate (MNXM4961) = diphosphate (MNXM11) + CO2 (MNXM13) + thiamine phosphate (MNXM662)
Mass and charge balanced.
Compounds:
- 4-amino-2-methyl-5-(diphosphooxymethyl)pyrimidine (MNXM1101289; chebi:57841), C6H8N3O7P2, charge -3, SMILES CC1=NC(N)=C(COP(=O)([O-])OP(=O)([O-])[O-])C=N1
- H(+) (MNXM1; mnx:PROTON), H, charge 1, SMILES [H+]
- 2-(2-carboxy-4-methylthiazol-5-yl)ethyl phosphate (MNXM4961; chebi:62890), C7H7NO6PS, charge -3, SMILES CC1=C(CCOP(=O)([O-])[O-])SC(C(=O)[O-])=N1
- diphosphate (MNXM11; chebi:33019), HO7P2, charge -3, SMILES [H]OP(=O)([O-])OP(=O)([O-])[O-]
- CO2 (MNXM13; chebi:16526), CO2, charge 0, SMILES O=C=O
- thiamine phosphate (MNXM662; chebi:37575), C12H16N4O4PS, charge -1, SMILES CC1=NC(N)=C(C[N+]2=CSC(CCOP(=O)([O-])[O-])=C2C)C=N1
EC numbers: 2.5.1.3 (thiamine phosphate synthase)

The same reaction in each source database:
- KEGG R10712 (2-methyl-4-amino-5-hydroxymethylpyrimidine-diphosphate:2-(2-carboxy-4-methylthiazol-5-yl)ethyl phosphate 2-methyl-4-aminopyrimidine-5-methenyltransferase): 4-Amino-5-hydroxymethyl-2-methylpyrimidine diphosphate + 2-(2-Carboxy-4-methylthiazol-5-yl)ethyl phosphate <=> Thiamin monophosphate + Diphosphate + CO2
- MetaCyc RXN-12610: 2-(2-carboxy-4-methylthiazol-5-yl)ethyl phosphate + 4-amino-2-methyl-5-(diphosphooxymethyl)pyrimidine + 2 H+ => thiamine phosphate + CO2 + diphosphate
- Rhea 47848: 2-(2-carboxy-4-methylthiazol-5-yl)ethyl phosphate + 4-amino-2-methyl-5-(diphosphooxymethyl)pyrimidine + 2 H(+) = thiamine phosphate + CO2 + diphosphate
- ModelSEED rxn23042 (thiamine-phosphate diphosphorylase; 2-methyl-4-amino-5-hydroxymethylpyrimidine-diphosphate:2-(2-carboxy-4-methylthiazol-5-yl)ethyl phosphate 2-methyl-4-aminopyrimidine-5-methenyltransferase; RXN-12610.c): 2 H+ + 4-Amino-2-methyl-5-diphosphomethylpyrimidine + 2-(2-Carboxy-4-methylthiazol-5-yl)ethyl phosphate = CO2 + PPi + Thiamine phosphate
- ModelSEED rxn37718 (thiamine-phosphate diphosphorylase; 2-methyl-4-amino-5-hydroxymethylpyrimidine-diphosphate:2-(2-carboxy-4-methylthiazol-5-yl)ethyl phosphate 2-methyl-4-aminopyrimidine-5-methenyltransferase; RXN-12610.d): 2 H+ + 4-Amino-2-methyl-5-diphosphomethylpyrimidine + 2-(2-Carboxy-4-methylthiazol-5-yl)ethyl phosphate = CO2 + PPi + Thiamine phosphate
